Cox7a2l (MGI:MGI:106015)
Organism: Mus musculus
Type: Gene Ontology causal activity model

Other statements:
- Cox7a2l (located in mitochondrion (part of brain)) [PMID 14651853]
- Cox7a2l (located in mitochondrion (part of liver)) [PMID 14651853]
- Cox7a2l (located in mitochondrion (part of metanephros)) [PMID 14651853]
- Cox7a2l (located in mitochondrion) [PMID 18614015]